EC 3.4.22.15: cathepsin L (BRENDA) (part 16 of 22)

Localisation (continued):
- vacuole (CPL occupies a single apical localization in extracellular and newly invaded parasites that may be the parasite's equivalent of a lysosome or lytic vacuole); Toxoplasma gondii [Parussini 2010]
- vesicle; Homo sapiens [See 2009]
- vesicle (CPL is associated with a discrete vesicular structure in the apical region of extracellular parasites but is found in multiple puncta throughout the cytoplasm of intracellular replicating parasites); Toxoplasma gondii [Larson 2009]
- vesicle (CTSL colocalizes with chromogranin A in the secretory vesicles of preproCTSL-transfected primary rat chromaffin cells); Homo sapiens [Biswas 2009]
- vesicle (in epithelial cells of normal colon tissue, cathepsin L-specific fluorescence signals are detected within vesicles that are abundant at the apical pole, whereas vesicles containing cathepsin L are scattered throughout the cytoplasm in adenocarcinoma cells); Homo sapiens [Tamhane 2016]
- vesicle (secretory vesicle); Homo sapiens [Wartmann 2010]
- vesicular fraction; Mus musculus [Funkelstein 2008]
- zymogen granule; Metapenaeus ensis [Hu 2007a]

Source tissue:
- at 24 h post-parasitization activity is higher in hemocytes and plasma from parasitized hosts compared to non parasitized caterpillars. At 48 h post-parasitzation, no difference in activities recorded from plasma samples from parasitized and non parasitized larvae is observed; Manduca sexta [Serbielle 2009]
- enzyme expression levels in normal epithelial and in proliferating cancer cells, overview; Homo sapiens [Tamhane 2016]
- expression and activity of Helicoverpa armigera cathepsin L (Har-CatL) are high in the midgut at the mid-late stage of the 6th-instar larvae and are responsive to the upstream hormone ecdysone. Developmental changes in Helicoverpa armigera cathepsin L (CatL) mRNA and protein, proteolytic activity, overview; Helicoverpa armigera [Yang 2017]
- the cathepsin L transcript is expressed in all tissues examined; Ictalurus punctatus [Yeh 2009]
- the cathepsin L-like protease of Clonorchis sinensis is detected in the cercaria, metacercaria, and adult worm stages by immunolocalization; Clonorchis sinensis [Ma 2019]
- the concentration of cathepsin L is highest in the kidney, where it is more than 3 times higher than in the liver, spleen, lungs and brain. Nervous tissues, especially the cerebellar cortex, also contains fairly high concentrations of cathepsin L, but the heart, skeletal muscle, and gastrointestinal tract contain low concentrations, as do peripheral blood cells. The enzyme content of the macrophages is 20% of that of cathepsin B. The concentration of cathepsin L in lymphocytes, neutrophils, and erythrocytes is 10%, 20% and less than 0.2% respectively, of those in resident macrophages; Rattus norvegicus [Bando 1986]
- A-375SM cell; Homo sapiens [Jean 2008]
- adductor; Haliotis discus hannai [Shen 2015]
- adductor muscle; Cristaria plicata [Hu 2014]
- adenocarcinoma cell; Homo sapiens [Tamhane 2016]
- alveolar macrophage (from lungs of healthy adults); Homo sapiens [Reilly 1989]
- amoebocyte (granular amoebocyte, contains only cathepsin L. Immunopositive granular amoebocytes are chemoattracted to the site of injury and phagocyte bacteria); Theromyzon tessulatum [Lefebvre 2008]
- aorta (increased level of cathepsin L in atherosclerotic lesions compared with healthy aortas); Homo sapiens [Liu 2009]
- AtT-20 cell; Mus musculus [Beinfeld 2009]
- AtT-20 cell (treatment with inhibitor CLIK-148 results in reduced production of adrenocorticotropic hormone and accumulation of proopiomelanocortin); Mus musculus [Funkelstein 2008]
- B-lymphocyte; Metapenaeus ensis [Hu 2007a]
- BCIRL-HZ-AM1 cell; Helicoverpa armigera [Yang 2017]
- blastomere (injection of anti-sperm-hisotone protease antibodies results in arrest of cytokinesis, failure of the chromatin to decondense after mitosis, and blocking of BrdU incorporation into DNA); Tetrapygus niger [Morin 2008]
- blood plasma; Homo sapiens [Herszenyi 2008]
- blood vessel endothelium (cathepsin L is highly expressed in endothelial progenitor cells compared to mature endothelial cells); Homo sapiens [Urbich 2005]
- brain; Capra hircus, Rattus norvegicus, Mus musculus, Eriocheir sinensis [Raghav 1993, Anagli 2008, Funkelstein 2008, Minokadeh 2010, Hook 2012, Li 2010]
- brain (from larva); Sarcophaga peregrina [Fujii-Taira 2000]
- brain cortex; Mus musculus [Beinfeld 2009]
- breast; Homo sapiens [Caserman 2006]
- breast cancer cell; Homo sapiens [Dana 2019, BRENDA reference 755110]
- C2C12 cell; Mus musculus [Biswas 2008, Yamazaki 2010]
- Caco-2 cell; Homo sapiens [Puchi 2010, Tamhane 2016]
- carcinoma cell; Homo sapiens [BRENDA reference 755110]
- carotid artery (carotid atherosclerotic lesions. Expression of lysosomal cathepsin L is significantly increased in atherosclerotic plaques with formation of the necrotic core and rupture of the cap. In those plaques, cathepsin L is associated mainly with CD68-positive macrophages, whereas significant lower levels of smooth muscle cell actin are detected. The expression of cathepsin L in these plaques is also correlated with apoptosis and the stress protein ferritin. Plaques from symptomatic patients show greater increased levels of cathepsin L than those from asymptomatic patients. Human monocyte-derived macrophages from coronary artery disease patients show significantly higher levels of cathepsin L, cellular lipids and apoptosis versus cells from matched healthy donors. 7beta-hydroxycholesterol significantly enhances cathepsin L in cells from healthy donors but not in cells from coronary artery disease patients. Macrophage apoptosis is significantly correlated with expression of cathepsin L in cell nuclei and membranes); Homo sapiens [Li 2009a]
- cell culture; Homo sapiens [Puzer 2004, Hwang 2006, Meh 2005]
- cercaria; Clonorchis sinensis [Ma 2019]
- cerebral cortical neuron; Mus musculus [Minokadeh 2010]
- cervical cancer cell; Homo sapiens [Hsu 2009]
- chloragocyte (contains both cathepsin B and cathepsin L); Theromyzon tessulatum [Lefebvre 2008]
- CHO cell; Cricetulus griseus [Luo 2019]
- chorionic epithelium (expressed by areolae of the chorionic epithelium); Sus scrofa [Song 2010]
- colon; Homo sapiens [Tamhane 2016]
- colonic cancer cell; Homo sapiens [Sullivan 2009]
- colorectal cancer cell; Homo sapiens [Tamhane 2016]
- commercial preparation; Homo sapiens [Cailhier 2008, Park 2009, Dana 2019]
- commercial preparation (isolated from liver); Homo sapiens [Zhu 2008b]
- commercial preparation (recombinant product); Homo sapiens [Zheng 2008]
- corneal endothelium; Bos taurus [Abboud-Jarrous 2008]
- culture medium (of non-small-cell lung cancer cell line EPLC 32M1); Homo sapiens [Brinker 2000]
- cuticula; Helicoverpa armigera [Liu 2006a]
- cytotoxic T-lymphocyte; Mus musculus [Konjar 2010]
- dendritic cell; Homo sapiens [Martinez 2010]
- dermal fibroblast; Homo sapiens [Klose 2010]
- digestive tract; Fasciola gigantica [Sansri 2013]
- digestive tract (all cecal-type epithelial cells synthesize and secrete cathepsin L,cathepsin L is not found in the tegumental-type epithelium); Fasciola gigantica [Meemon 2010]
- DM-4 cell; Homo sapiens [Jean 2008]
- DU-145 cell; Homo sapiens [Kishore Kumar 2010]
- egg; Clonorchis sinensis [Li 2012]
- embryonic fibroblast cell line (virus transformed); Mus musculus [Gal 1986]
- embryonic stem cell; Mus musculus [Duncan 2008]
- endometrium; Sus scrofa [Song 2010]
- endothelial progenitor cell; Homo sapiens [Urbich 2008]
- endothelial progenitor cell (VE cadherin-positive endothelial progenitor cells but not CD43-positive or Iba-1-positive cells, are the major cells contributing to the production of cathepsin L); Mus musculus [Shimada 2010]
- endothelium (incubation of endothelial progenitor cells with high levels of glucose dose-dependently decreases cathepsin L activity and protein expression, while other proteases such as cathepsins D and O, and matrix metalloproteases MMP-2 and MMP-9, are not altered. Cathepsin L mRNA level is not affected); Homo sapiens [Urbich 2008]
- epidermis; Helicoverpa armigera [Liu 2006a]
- epithelial cell; Fasciola gigantica, Homo sapiens [Sansri 2013, Tamhane 2016]
- epithelial ovarian cancer cell; Homo sapiens [Pranjol 2019]
- epithelium; Helicoverpa armigera [Yang 2017]
- eyestalk; Eriocheir sinensis [Li 2010]
- fibroblast; Mus musculus, Homo sapiens [Bulynko 2006, Urbanelli 2010]
- fibroblast (secreted from fibroblasts in response to external stimuli); Homo sapiens [Ohashi 2003]
- fibrosarcoma cell; Homo sapiens [BRENDA reference 755110]
- gastrointestinal tract; Rattus norvegicus [Bando 1986]
- gill; Eriocheir sinensis, Cristaria plicata, Haliotis discus hannai [Li 2010, Hu 2014, Shen 2015]
- glioblastoma cell; Homo sapiens [Lankelma 2010]
- glioma cell; Homo sapiens [Lankelma 2010]
- gut (mRNA expression); Aphis gossypii [Deraison 2004]
- H-59 cell; Mus musculus [Navab 2008]
- HCT-116 cell (tial expression of cathepsin L during the cell cycle of HCT116 cells.Cathepsin L amounts are highest in nuclear fractions compared to lysosomal preparations of G1/G0-arrested cells, whereas lysosomal levels of cathepsin L protein exceed those of the nuclear fractions when cells are inspected in either S or G2/M phase); Homo sapiens [Tamhane 2016]
- heart; Mus musculus, Eriocheir sinensis [Spira 2007, Li 2010]
- HEK-293 cell; Homo sapiens [Bocock 2003, Yoshii 2009]
- HEK-293T cell; Homo sapiens [Porotto 2009, Shah 2010]
- HeLa cell; Homo sapiens [Takahashi 2009, See 2009, Hsu 2009, Ueno 2009, Puchi 2010]
- hemocyte; Eriocheir sinensis, Cristaria plicata, Haliotis discus hannai [Li 2010, Hu 2014, Shen 2015]
- Hep-G2 cell; Homo sapiens [Jefferson 2016]
- hepatocyte (primary culture); Rattus norvegicus [Nishimura 1988]
- hepatopancreas; Cyprinus carpio, Metapenaeus ensis, Dosidicus gigas [Aranishi 1997, Hu 2007a, Cardenas-Lopez 2009]
- hepatopancreas (higher expression level); Haliotis discus hannai [Shen 2015]
- hepatopancreas (highest expression); Eriocheir sinensis [Li 2010]
- hepatopancreas (highest expression level); Cristaria plicata [Hu 2014]
- hippocampus (in primary hippocampal neuron, pharmacological inhibition of cathepsin L selectively elevates amyloid precursor protein Abeta42 levels but not Abeta40 or total Abeta); Mus musculus [Klein 2009]
- HL-60 cell (infection with Anaplasma phagocytophilum results in elevated cathepsin L activity and the proteolysis of CDP); Homo sapiens [Thomas 2008]
- HT-1080 cell; Homo sapiens [BRENDA reference 755110]
- Huh-7 cell; Homo sapiens [Takahashi 2009, Ueno 2009]
- IEC-6 cell; Homo sapiens [Tamhane 2016]
- integument (expression in tegumentary cell of metacercaria and cercaria stage); Clonorchis sinensis [Li 2009b]
- intestinal epithelium (fetal absorptive intestinal epithelium); Sus scrofa [Song 2010]
- intestine; Clonorchis sinensis, Eriocheir sinensis, Homo sapiens [Li 2009b, Li 2010, Li 2012, Tamhane 2016]
- intestine mRNA accumulates specifically in intestinal cells; Meloidogyne incognita [Neveu 2004]
- JAR cell (choriocarcinoma cell); Homo sapiens [Abboud-Jarrous 2008]
- juvenile; Fasciola gigantica [Sansri 2013, Sansri 2015]
- juvenile (newly excysted); Fasciola gigantica [Sansri 2013]
- keratinocyte; Mus musculus [Dennemaerker 2010]
- kidney; Homo sapiens, Rattus norvegicus [Baricos 1988, Hiwasa 1988, Marks 1987, Bando 1986, Guncar 1999, Ogrinc 1993, Hiwasa 1987, Sever 2007]
- kidney (high expression level in chronic kidney disease (CKD)); Homo sapiens [Cao 2017]
- kidney (kidney of rats rendered adjuvant arthritis); Rattus norvegicus [Reddy 1992]
- larva (brain); Sarcophaga peregrina [Fujii-Taira 2000]
- larva (constant level of expression for all larval stages studied); Manduca sexta [Serbielle 2009]
- larva (expression pattern and proteolytic activity of Har-CatL in the larval midgut also during metamorphosis, immunohistochemic analysis, overview); Helicoverpa armigera [Yang 2017]
- larva (oral suck and tail of cercaria); Clonorchis sinensis [Li 2012]
- larval integument (tegument of metacercaria); Clonorchis sinensis [Li 2012]

References:
[Baricos 1988] Baricos, W.H.; Zhou, Y.; Mason, R.W.; Barrett, A.J. Human kidney cathepsins B and L. Characterization and potential role in degradation of glomerular basement membrane (1988), Biochem. J., 252, 301-304.
[Reilly 1989] Reilly, J.J.; Mason, R.W.; Chen, P.; Joseph, L.J.; Sukhatme, V.P.; Yee, R.; Chapman, H.A. Synthesis and processing of cathepsin L, an elastase, by human alveolar macrophages (1989), Biochem. J., 257, 493-498.
[Nishimura 1988] Nishimura, Y.; Furuno, K.; Kato, K. Biosynthesis and processing of lysosomal cathepsin L in primary cultures of rat hepatocytes (1988), Arch. Biochem. Biophys., 263, 107-116.
[Hiwasa 1988] Hiwasa, T.; Sakiyama, S.; Yokoyama, S.; Ha, J.M.; Fujita, J.; Noguchi, S.; Bando, Y.; Kominami, E.; Katunuma, N. Inhibition of cathepsin L-induced degradation of epidermal growth factor receptors by c-Ha-ras gene products (1988), Biochem. Biophys. Res. Commun., 151, 78-85.
[Marks 1987] Marks, N.; Berg, M.J. Rat brain cathepsin L: characterization and differentiation from cathepsin B utilizing opioid peptides (1987), Arch. Biochem. Biophys., 259, 131-143.
[Gal 1986] Gal, S.; Gottesman, M.M. The major excreted protein (MEP) of transformed mouse cells and cathepsin L have similar protease specificity (1986), Biochem. Biophys. Res. Commun., 139, 156-162.
[Bando 1986] Bando, Y.; Kominami, E.; Katunuma, N. Purification and tissue distribution of rat cathepsin L (1986), J. Biochem., 100, 35-42.
[Guncar 1999] Guncar, G.; Pungercic, G.; Klemencic, I.; Turk, V.; Turk, D. Crystal structure of HMC class II-associated p41 li fragment bound to cathepsin I reveals the structural basis for differentiation between cathepsin L and S (1999), EMBO J., 18, 793-803.
[Aranishi 1997] Aranishi, F.; Ogata, H.; Hara, K.; Osatomi, K.; Ishihara, T.M. Purification and characterization of cathepsin L from hepatopancreas of carp Cyprinus carpio (1997), Comp. Biochem. Physiol. B, 118, 531-537.
[Ogrinc 1993] Ogrinc, T.; Dolenc, I.; Ritonja, A.; Turk, V. Purification of the complex of cathepsin L and the MHC class II-associated invariant chain fragment from human kidney (1993), FEBS Lett., 336, 555-559.
[Reddy 1992] Reddy, C.K.; Dhar, S.C. Purification and characterization of collagenolytic property of renal cathepsin L from arthritic rat (1992), Int. J. Biochem., 24, 1465-1473.
[Raghav 1993] Raghav, N.; Singh, K.H. Effect of some steroidal & non-steroidal anti-inflammatory drugs on purified goat brain cathepsin (1993), Indian J. Med. Res., 98, 188-192.
[Hiwasa 1987] Hiwasa, T.; Yokoyama, S.; Ha, J.M.; Noguchi, S.; Sakiyama, S. c-Ha-ras gene products are potent inhibitors of cathepsin B and L (1987), FEBS Lett., 211, 23-26.
[Ohashi 2003] Ohashi, K.; Naruto, M.; Nakaki, T.; Sano, E. Identification of interleukin-8 converting enzyme as cathepsin L (2003), Biochim. Biophys. Acta, 1649, 30-39.
[Brinker 2000] Brinker, A.; Weber, E.; Stoll, D.; Voigt, J.; Muller, A.; Sewald, N.; Jung, G.; Wiesmuller, K.H.; Bohley, P. Highly potent inhibitors of human cathepsin L identified by screening combinatorial pentapeptide amide collections (2000), Eur. J. Biochem., 267, 5085-5092.
[Bocock 2003] Bocock, J.P.; Edgell, C.J.; Marr, H.S.; Erickson, A.H. Human proteoglycan testican-1 inhibits the lysosomal cysteine protease cathepsin L (2003), Eur. J. Biochem., 270, 4008-4015.
[Fujii-Taira 2000] Fujii-Taira, I.; Tanaka, Y.; Homma, K.J.; Natori, S. Hydrolysis and synthesis of substrate proteins for cathepsin L in the brain basement membranes of Sarcophaga during metamorphosis (2000), J. Biochem., 128, 539-542.
[Puzer 2004] Puzer, L.; Cotrin, S.S.; Alves, M.F.; Egborge, T.; Araujo, M.S.; Juliano, M.A.; Juliano, L.; Broemme, D.; Carmona, A.K. Comparative substrate specificity analysis of recombinant human cathepsin V and cathepsin L (2004), Arch. Biochem. Biophys., 430, 274-283.
[Hwang 2006] Hwang, S.R.; Stoka, V.; Turk, V.; Hook, V. Resistance of cathepsin L compared to elastase to proteolysis when complexed with the serpin endopin 2C, and recovery of cathepsin L activity (2006), Biochem. Biophys. Res. Commun., 340, 1238-1243.
[Meh 2005] Meh, P.; Pavsic, M.; Turk, V.; Baici, A.; Lenarcic, B. Dual concentration-dependent activity of thyroglobulin type-1 domain of testican: specific inhibitor and substrate of cathepsin L (2005), Biol. Chem., 386, 75-83.
[Deraison 2004] Deraison, C.; Darboux, I.; Duportets, L.; Gorojankina, T.; Rahbe, Y.; Jouanin, L. Cloning and characterization of a gut-specific cathepsin L from the aphid Aphis gossypii (2004), Insect Mol. Biol., 13, 165-177.
[Urbich 2005] Urbich, C.; Heeschen, C.; Aicher, A.; Sasaki, K.; Bruhl, T.; Farhadi, MR.; Vajkoczy, P.; Hofmann, W.K.; Peters, C.; Pennacchio, L.A.; Abolmaali, N.D.; Chavakis, E.; Reinheckel, T.; Zeiher, A.M.; Dimmeler, S. Cathepsin L is required for endothelial progenitor cell-induced neovascularization (2005), Nat. Med., 11, 206-213.
[Neveu 2004] Neveu, C.; Abad, P.; Castagnone-Sereno, P. Molecular cloning and characterization of an intestinal cathepsin L protease from the plant-parasitic nematode Meloidogyne incognita (2004), Physiol. Mol. Plant Pathol., 63, 159-165.
[Anagli 2008] Anagli, J.; Abounit, K.; Stemmer, P.; Han, Y.; Allred, L.; Weinsheimer, S.; Movsisyan, A.; Seyfried, D. Effects of cathepsins B and L inhibition on postischemic protein alterations in the brain (2008), Biochem. Biophys. Res. Commun., 366, 86-91.
[Caserman 2006] Caserman, S.; Kenig, S.; Sloane, B.F.; Lah, T.T. Cathepsin L splice variants in human breast cell lines (2006), Biol. Chem., 387, 629-634.
[Hu 2007a] Hu, K.J.; Leung, P.C. Food digestion by cathepsin L and digestion-related rapid cell differentiation in shrimp hepatopancreas (2007), Comp. Biochem. Physiol. B, 146, 69-80.
[Liu 2006a] Liu, J.; Shi, G.P.; Zhang, W.Q.; Zhang, G.R.; Xu, W.H. Cathepsin L function in insect moulting: molecular cloning and functional analysis in cotton bollworm, Helicoverpa armigera (2006), Insect Mol. Biol., 15, 823-834.
[Spira 2007] Spira, D.; Stypmann, J.; Tobin, D.J.; Petermann, I.; Mayer, C.; Hagemann, S.; Vasiljeva, O.; Guenther, T.; Schuele, R.; Peters, C.; Reinheckel, T. Cell type-specific functions of the lysosomal protease cathepsin L in the heart (2007), J. Biol. Chem., 282, 37045-37052.
[Sever 2007] Sever, S.; Altintas, M.M.; Nankoe, S.R.; Moeller, C.C.; Ko, D.; Wei, C.; Henderson, J.; del Re, E.C.; Hsing, L.; Erickson, A.; Cohen, C.D.; Kretzler, M.; Kerjaschki, D.; Rudensky, A.; Nikolic, B.; Reiser, J. Proteolytic processing of dynamin by cytoplasmic cathepsin L is a mechanism for proteinuric kidney disease (2007), J. Clin. Invest., 117, 2095-2104.
[Funkelstein 2008] Funkelstein, L.; Toneff, T.; Hwang, S.R.; Reinheckel, T.; Peters, C.; Hook, V. Cathepsin L participates in the production of neuropeptide Y in secretory vesicles, demonstrated by protease gene knockout and expression (2008), J. Neurochem., 106, 384-391.
[Bulynko 2006] Bulynko, Y.A.; Hsing, L.C.; Mason, R.W.; Tremethick, D.J.; Grigoryev, S.A. Cathepsin L stabilizes the histone modification landscape on the Y chromosome and pericentromeric heterochromatin (2006), Mol. Cell. Biol., 26, 4172-4184.
[Liu 2009] Liu, Y.; Li, X.; Peng, D.; Tan, Z.; Liu, H.; Qing, Y.; Xue, Y.; Shi, G.P. Usefulness of serum cathepsin L as an independent biomarker in patients with coronary heart disease (2009), Am. J. Cardiol., 103, 476-481.
[Li 2009a] Li, W.; Kornmark, L.; Jonasson, L.; Forssell, C.; Yuan, X.M. Cathepsin L is significantly associated with apoptosis and plaque destabilization in human atherosclerosis (2009), Atherosclerosis, 202, 92-102.
[Jean 2008] Jean, D.; Rousselet, N.; Frade, R. Cathepsin L expression is up-regulated by hypoxia in human melanoma cells: role of its 5-untranslated region (2008), Biochem. J., 413, 125-134.
[Zheng 2008] Zheng, X.; Chu, F.; Mirkin, B.L.; Sudha, T.; Mousa, S.A.; Rebbaa, A. Role of the proteolytic hierarchy between cathepsin L, cathepsin D and caspase-3 in regulation of cellular susceptibility to apoptosis and autophagy (2008), Biochim. Biophys. Acta, 1783, 2294-2300.
[Serbielle 2009] Serbielle, C.; Moreau, S.; Veillard, F.; Voldoire, E.; Bezier, A.; Mannucci, M.A.; Volkoff, A.N.; Drezen, J.M.; Lalmanach, G.; Huguet, E. Identification of parasite-responsive cysteine proteases in Manduca sexta (2009), Biol. Chem., 390, 493-502.
[Takahashi 2009] Takahashi, K.; Ueno, T.; Tanida, I.; Minematsu-Ikeguchi, N.; Murata, M.; Kominami, E. Characterization of CAA0225, a novel inhibitor specific for cathepsin L, as a probe for autophagic proteolysis (2009), Biol. Pharm. Bull., 32, 475-479.
[Herszenyi 2008] Herszenyi, L.; Farinati, F.; Cardin, R.; Istvan, G.; Molnar, L.D.; Hritz, I.; De Paoli, M.; Plebani, M.; Tulassay, Z. Tumor marker utility and prognostic relevance of cathepsin B, cathepsin L, urokinase-type plasminogen activator, plasminogen activator inhibitor type-1, CEA and CA 19-9 in colorectal cancer (2008), BMC Cancer, 8, 194.
[Duncan 2008] Duncan, E.M.; Muratore-Schroeder, T.L.; Cook, R.G.; Garcia, B.A.; Shabanowitz, J.; Hunt, D.F.; Allis, C.D. Cathepsin L proteolytically processes histone H3 during mouse embryonic stem cell differentiation (2008), Cell, 135, 284-294.
[Lefebvre 2008] Lefebvre, C.; Vandenbulcke, F.; Bocquet, B.; Tasiemski, A.; Desmons, A.; Verstraete, M.; Salzet, M.; Cocquerelle, C. Cathepsin L and cystatin B gene expression discriminates immune coelomic cells in the leech Theromyzon tessulatum (2008), Dev. Comp. Immunol., 32, 795-807.
[Yeh 2009] Yeh, H.Y.; Klesius, P.H. Channel catfish, Ictalurus punctatus, cysteine proteinases: cloning, characterisation and expression of cathepsin H and L (2009), Fish Shellfish Immunol., 26, 332-338.
[Thomas 2008] Thomas, V.; Samanta, S.; Fikrig, E. Anaplasma phagocytophilum increases cathepsin L activity, thereby globally influencing neutrophil function (2008), Infect. Immun., 76, 4905-4912.
[Sullivan 2009] Sullivan, S.; Tosetto, M.; Kevans, D.; Coss, A.; Wang, L.; ODonoghue, D.; Hyland, J.; Sheahan, K.; Mulcahy, H.; OSullivan, J. Localization of nuclear cathepsin L and its association with disease progression and poor outcome in colorectal cancer (2009), Int. J. Cancer, 125, 54-61.
[Abboud-Jarrous 2008] Abboud-Jarrous, G.; Atzmon, R.; Peretz, T.; Palermo, C.; Gadea, B.B.; Joyce, J.A.; Vlodavsky, I. Cathepsin L is responsible for processing and activation of proheparanase through multiple cleavages of a linker segment (2008), J. Biol. Chem., 283, 18167-18176.
[Cailhier 2008] Cailhier, J.F.; Sirois, I.; Laplante, P.; Lepage, S.; Raymond, M.A.; Brassard, N.; Prat, A.; Iozzo, R.V.; Pshezhetsky, A.V.; Hebert, M.J. Caspase-3 activation triggers extracellular cathepsin L release and endorepellin proteolysis (2008), J. Biol. Chem., 283, 27220-27229.
[Morin 2008] Morin, V.; Sanchez, A.; Quinones, K.; Huidobro, J.G.; Iribarren, C.; Bustos, P.; Puchi, M.; Geneviere, A.M.; Imschenetzky, M. Cathepsin L inhibitor I blocks mitotic chromosomes decondensation during cleavage cell cycles of sea urchin embryos (2008), J. Cell. Physiol., 216, 790-795.
[Urbich 2008] Urbich, C.; Dernbach, E.; Roessig, L.; Zeiher, A.M.; Dimmeler, S. High glucose reduces cathepsin L activity and impairs invasion of circulating progenitor cells (2008), J. Mol. Cell. Cardiol., 45, 429-436.
[Klein 2009] Klein, D.M.; Felsenstein, K.M.; Brenneman, D.E. Cathepsins B and L differentially regulate amyloid precursor protein processing (2009), J. Pharmacol. Exp. Ther., 328, 813-821.
[Porotto 2009] Porotto, M.; Orefice, G.; Yokoyama, C.; Mungall, B.; Realubit, R.; Sganga, M.; Aljofan, M.; Whitt, M.; Glickman, F.; Moscona, A. Simulating henipavirus multicycle replication in a screening assay leads to identification of a promising candidate for therapy (2009), J. Virol., 83, 5148-5155.
[Zhu 2008b] Zhu, S.; Wei, L.; Yamasaki, K.; Gallo, R.L. Activation of cathepsin L by the cathelin-like domain of protegrin-3 (2008), Mol. Immunol., 45, 2531-2536.
[Navab 2008] Navab, R.; Pedraza, C.; Fallavollita, L.; Wang, N.; Chevet, E.; Auguste, P.; Jenna, S.; You, Z.; Bikfalvi, A.; Hu, J.; OConnor, R.; Erickson, A.; Mort, J.S.; Brodt, P. Loss of responsiveness to IGF-I in cells with reduced cathepsin L expression levels (2008), Oncogene, 27, 4973-4985.
[Li 2009b] Li, Y.; Hu, X.; Liu, X.; Xu, J.; Hu, F.; Ma, C.; Yu, X. Molecular cloning and analysis of stage and tissue-specific expression of Cathepsin L-like protease from Clonorchis sinensis (2009), Parasitol. Res., 105, 447-452.
[Park 2009] Park, Y.; Kong, J.Y.; Cho, H. A furanquinone from Paulownia tomentosa stem for a new cathepsin K inhibitor (2009), Phytother. Res., 23, 1485-1488.
[Biswas 2008] Biswas, G.; Srinivasan, S.; Anandatheerthavarada, H.K.; Avadhani, N.G. Dioxin-mediated tumor progression through activation of mitochondria-to-nucleus stress signaling (2008), Proc. Natl. Acad. Sci. USA, 105, 186-191.
[Song 2010] Song, G.; Bailey, D.W.; Dunlap, K.A.; Burghardt, R.C.; Spencer, T.E.; Bazer, F.W.; Johnson, G.A. Cathepsin B, cathepsin L, and cystatin C in the porcine uterus and placenta: potential roles in endometrial/placental remodeling and in fluid-phase transport of proteins secreted by uterine epithelia across placental areolae (2010), Biol. Reprod., 82, 854-864.
[See 2009] See, V.; Free, P.; Cesbron, Y.; Nativo, P.; Shaheen, U.; Rigden, D.J.; Spiller, D.G.; Fernig, D.G.; White, M.R.; Prior, I.A.; Brust, M.; Lounis, B.; Levy, R. Cathepsin L digestion of nanobioconjugates upon endocytosis (2009), ACS Nano, 3, 2461-2468.
[Shimada 2010] Shimada, N.; Ohno-Matsui, K.; Iseki, S.; Koike, M.; Uchiyama, Y.; Wang, J.; Yoshida, T.; Sato, T.; Peters, C.; Mochizuki, M.; Morita, I. Cathepsin L in bone marrow-derived cells is required for retinal and choroidal neovascularization (2010), Am. J. Pathol., 176, 2571-2580.
[Hsu 2009] Hsu, K.F.; Wu, C.L.; Huang, S.C.; Wu, C.M.; Hsiao, J.R.; Yo, Y.T.; Chen, Y.H.; Shiau, A.L.; Chou, C.Y. Cathepsin L mediates resveratrol-induced autophagy and apoptotic cell death in cervical cancer cells (2009), Autophagy, 5, 451-460.
[Ueno 2009] Ueno, T.; Takahashi, K. A cathepsin L-specific inhibitor preferentially inhibits degradation of autophagosomal LC3 and GABARAP in HeLa and Huh-7 cells (2009), Autophagy, 5, 878-879.
[Yamazaki 2010] Yamazaki, Y.; Kamei, Y.; Sugita, S.; Akaike, F.; Kanai, S.; Miura, S.; Hirata, Y.; Troen, B.R.; Kitamura, T.; Nishino, I.; Suganami, T.; Ezaki, O.; Ogawa, Y. The cathepsin L gene is a direct target of FOXO1 in skeletal muscle (2010), Biochem. J., 427, 171-178.
[Kishore Kumar 2010] Kishore Kumar, G.D.; Chavarria, G.E.; Charlton-Sevcik, A.K.; Arispe, W.M.; Macdonough, M.T.; Strecker, T.E.; Chen, S.E.; Siim, B.G.; Chaplin, D.J.; Trawick, M.L.; Pinney, K.G. Design, synthesis, and biological evaluation of potent thiosemicarbazone based cathepsin L inhibitors (2010), Bioorg. Med. Chem. Lett., 20, 1415-1419.
[Martinez 2010] Martinez, O.; Johnson, J.; Manicassamy, B.; Rong, L.; Olinger, G.G.; Hensley, L.E.; Basler, C.F. Zaire Ebola virus entry into human dendritic cells is insensitive to cathepsin L inhibition (2010), Cell. Microbiol., 12, 148-157.
[Biswas 2009] Biswas, N.; Rodriguez-Flores, J.L.; Courel, M.; Gayen, J.R.; Vaingankar, S.M.; Mahata, M.; Torpey, J.W.; Taupenot, L.; OConnor, D.T.; Mahata, S.K. Cathepsin L colocalizes with chromogranin a in chromaffin vesicles to generate active peptides (2009), Endocrinology, 150, 3547-3557.
[Klose 2010] Klose, A.; Wilbrand-Hennes, A.; Brinckmann, J.; Hunzelmann, N. Alternate trafficking of cathepsin L in dermal fibroblasts induced by UVA radiation (2010), Exp. Dermatol., 19, e117-e123.
[Meemon 2010] Meemon, K.; Khawsuk, W.; Sriburee, S.; Meepool, A.; Sethadavit, M.; Sansri, V.; Wanichanon, C.; Sobhon, P. Fasciola gigantica: histology of the digestive tract and the expression of cathepsin L (2010), Exp. Parasitol., 125, 371-379.
[Cardenas-Lopez 2009] Cardenas-Lopez, J.; Haard, N. Identification of a cysteine proteinase from Jumbo squid (Dosidicus gigas) hepatopancreas as cathepsin L (2009), Food Chem., 112, 442-447.
[Wartmann 2010] Wartmann, T.; Mayerle, J.; Kaehne, T.; Sahin-Toth, M.; Ruthenbuerger, M.; Matthias, R.; Kruse, A.; Reinheckel, T.; Peters, C.; Weiss, F.U.; Sendler, M.; Lippert, H.; Schulz, H.U.; Aghdassi, A.; Dummer, A.; Teller, S.; Halangk, W.; Lerch, M.M. Cathepsin L inactivates human trypsinogen, whereas cathepsin L-deletion reduces the severity of pancreatitis in mice (2010), Gastroenterology, 138, 726-737.
[Konjar 2010] Konjar, S.; Sutton, V.R.; Hoves, S.; Repnik, U.; Yagita, H.; Reinheckel, T.; Peters, C.; Turk, V.; Turk, B.; Trapani, J.A.; Kopitar-Jerala, N. Human and mouse perforin are processed in part through cleavage by the lysosomal cysteine proteinase cathepsin L (2010), Immunology, 131, 257-267.
[Larson 2009] Larson, E.T.; Parussini, F.; Huynh, M.H.; Giebel, J.D.; Kelley, A.M.; Zhang, L.; Bogyo, M.; Merritt, E.A.; Carruthers, V.B. Toxoplasma gondii cathepsin L is the primary target of the invasion-inhibitory compound morpholinurea-leucyl-homophenyl-vinyl sulfone phenyl (2009), J. Biol. Chem., 284, 26839-26850.
[Puchi 2010] Puchi, M.; Garcia-Huidobro, J.; Cordova, C.; Aguilar, R.; Dufey, E.; Imschenetzky, M.; Bustos, P.; Morin, V. A new nuclear protease with cathepsin L properties is present in Hela and Caco-2 cells (2010), J. Cell. Biochem., 111, 1099-1106.
[Lankelma 2010] Lankelma, J.M.; Voorend, D.M.; Barwari, T.; Koetsveld, J.; Van der Spek, A.H.; De Porto, A.P.; Van Rooijen, G.; Van Noorden, C.J. Cathepsin L, target in cancer treatment? (2010), Life Sci., 86, 225-233.
[Urbanelli 2010] Urbanelli, L.; Trivelli, F.; Ercolani, L.; Sementino, E.; Magini, A.; Tancini, B.; Franceschini, R.; Emiliani, C. Cathepsin L increased level upon Ras mutants expression: the role of p38 and p44/42 MAPK signaling pathways (2010), Mol. Cell. Biochem., 343, 49-57.
[Minokadeh 2010] Minokadeh, A.; Funkelstein, L.; Toneff, T.; Hwang, S.R.; Beinfeld, M.; Reinheckel, T.; Peters, C.; Zadina, J.; Hook, V. Cathepsin L participates in dynorphin production in brain cortex, illustrated by protease gene knockout and expression (2010), Mol. Cell. Neurosci., 43, 98-107.
[Parussini 2010] Parussini, F.; Coppens, I.; Shah, P.P.; Diamond, S.L.; Carruthers, V.B. Cathepsin L occupies a vacuolar compartment and is a protein maturase within the endo/exocytic system of Toxoplasma gondii (2010), Mol. Microbiol., 76, 1340-1357.
[Shah 2010] Shah, P.P.; Wang, T.; Kaletsky, R.L.; Myers, M.; Puvis, J.E.; Jing, H.; Huryn, D.M.; Greenbaum, D.C.; Smith, A.B.; Bates, P.; Diamond, S.L. A small molecule oxocarbazate inhibitor of human cathepsin L blocks SARS and Ebola pseudotype virus infection into HEK 293T cells (2010), Mol. Pharmacol., 78, 319-324.
[Dennemaerker 2010] Dennemaerker, J.; Lohmueller, T.; Mayerle, J.; Tacke, M.; Lerch, M.M.; Coussens, L.M.; Peters, C.; Reinheckel, T. Deficiency for the cysteine protease cathepsin L promotes tumor progression in mouse epidermis (2010), Oncogene, 29, 1611-1621.
[Beinfeld 2009] Beinfeld, M.C.; Funkelstein, L.; Foulon, T.; Cadel, S.; Kitagawa, K.; Toneff, T.; Reinheckel, T.; Peters, C.; Hook, V. Cathepsin L plays a major role in cholecystokinin production in mouse brain cortex and in pituitary AtT-20 cells: protease gene knockout and inhibitor studies (2009), Peptides, 30, 1882-1891.
[Yoshii 2009] Yoshii, H.; Kamiyama, H.; Minematsu, K.; Goto, K.; Mizota, T.; Oishi, K.; Katunuma, N.; Yamamoto, N.; Kubo, Y. Cathepsin L is required for ecotropic murine leukemia virus infection in NIH3T3 cells (2009), Virology, 394, 227-234.
[Hook 2012] Hook, V.; Funkelstein, L.; Wegrzyn, J.; Bark, S.; Kindy, M.; Hook, G. Cysteine cathepsins in the secretory vesicle produce active peptides: Cathepsin L generates peptide neurotransmitters and cathepsin B produces beta-amyloid of Alzheimers disease (2012), Biochim. Biophys. Acta, 1824, 89-104.
[Li 2010] Li, W.W.; Jin, X.K.; He, L.; Jiang, H.; Gong, Y.N.; Xie, Y.N.; Wang, Q. Molecular cloning, characterization, expression and activity analysis of cathepsin L in Chinese mitten crab, Eriocheir sinensis (2010), Fish Shellfish Immunol., 29, 1010-1018.
[Sansri 2013] Sansri, V.; Changklungmoa, N.; Chaichanasak, P.; Sobhon, P.; Meemon, K. Molecular cloning, characterization and functional analysis of a novel juvenile-specific cathepsin L of Fasciola gigantica (2013), Acta Trop., 128, 76-84.
[Hu 2014] Hu, X.; Hu, X.; Hu, B.; Wen, C.; Xie, Y.; Wu, D.; Tao, Z.; Li, A.; Gao, Q. Molecular cloning and characterization of cathepsin L from freshwater mussel, Cristaria plicata (2014), Fish Shellfish Immunol., 40, 446-454.
[Li 2012] Li, Y.; Huang, Y.; Hu, X.; Liu, X.; Ma, C.; Zhao, J.; Wu, Z.; Xu, J.; Yu, X. 41.5-kDa Cathepsin L protease from Clonorchis sinensis: expression, characterization, and serological reactivity of one excretory-secretory antigen (2012), Parasitol. Res., 111, 673-680.
[Sansri 2015] Sansri, V.; Meemon, K.; Changklungmoa, N.; Kueakhai, P.; Chantree, P.; Chaichanasak, P.; Lorsuwannarat, N.; Itagaki, T.; Sobhon, P. Protection against Fasciola gigantica infection in mice by vaccination with recombinant juvenile-specific cathepsin L (2015), Vaccine, 33, 1596-1601.
[Tamhane 2016] Tamhane, T.; Lllukkumbura, R.; Lu, S.; Maelandsmo, G.M.; Haugen, M.H.; Brix, K. Nuclear cathepsin L activity is required for cell cycle progression of colorectal carcinoma cells (2016), Biochimie, 122, 208-218 .
[Dana 2019] Dana, D.; Garcia, J.; Bhuiyan, A.I.; Rathod, P.; Joo, L.; Novoa, D.A.; Paroly, S.; Fath, K.R.; Chang, E.J.; Pathak, S.K. Cell penetrable, clickable and tagless activity-based probe of human cathepsin L (2019), Bioorg. Chem., 85, 505-514 .
[Luo 2019] Luo, H.; Tie, L.; Cao, M.; Hunter, A.K.; Pabst, T.M.; Du, J.; Field, R.; Li, Y.; Wang, W.K. Cathepsin L causes proteolytic cleavage of chinese-hamster-ovary cell expressed proteins during processing and storage identification, characterization, and mitigation (2019), Biotechnol. Prog., 35, e2732 .
[Jefferson 2016] Jefferson, T.; McShan, D.; Warfield, J.; Ogungbe, I.V. Screening and identification of inhibitors of Trypanosoma brucei cathepsin L with antitrypanosomal activity (2016), Chem. Biol. Drug Des., 87, 154-158 .
[Pranjol 2019] Pranjol, M.Z.I.; Gutowski, N.J.; Hannemann, M.; Whatmore, J.L. Cathepsin L induces proangiogenic changes in human omental microvascular endothelial cells via activation of the ERK1/2 pathway (2019), Curr. Cancer Drug Targets, 19, 231-242 .
[Shen 2015] Shen, J.D.; Cai, Q.F.; Yan, L.J.; Du, C.H.; Liu, G.M.; Su, W.J.; Ke, C.; Cao, M.J. Cathepsin L is an immune-related protein in Pacific abalone (Haliotis discus hannai) - purification and characterization (2015), Fish Shellfish Immunol., 47, 986-995 .
[Yang 2017] Yang, C.; Lin, X.W.; Xu, W.H. Cathepsin L participates in the remodeling of the midgut through dissociation of midgut cells and activation of apoptosis via caspase-1 (2017), Insect Biochem. Mol. Biol., 82, 21-30 .
[Cao 2017] Cao, Y.; Liu, X.; Li, Y.; Lu, Y.; Zhong, H.; Jiang, W.; Chen, A.F.; Billiar, T.R.; Yuan, H.; Cai, J. Cathepsin L activity correlates with proteinuria in chronic kidney disease in humans (2017), Int. Urol. Nephrol., 49, 1409-1417 .
[Ma 2019] Ma, C.; Liang, K.; Tang, L.; He, S.; Liu, X.; He, M.; Li, Y. Identification and characteristics of a cathepsin L-like cysteine protease from Clonorchis sinensis (2019), Parasitol. Res., 118, 829-835 .
[BRENDA reference 755110] BRENDA reference 755110